HMGN2P18 (Homo sapiens): relations recorded in Comparative Toxicogenomics Database

HMGN2P18 is affected by cadmium dichloride [PMID 26472689].